CCNA1 (cyclin A1)
Signalling relations curated in SPIKE. Organism: Homo sapiens.

- Member of: CycA (family)
- Upstream: ELAVL1 activates (+) CCNA1 by mrna stability [Zhao 2008, PMID 18519672] [Gorospe 2003, PMID 12963828]
- Upstream: APC/C-CDC20 inhibits (-) CCNA1 by ubiquitination [Wolthuis 2008, PMID 18471975] [Lukas 2004, PMID 15577895]
- Downstream: CCNA1 inhibits (-) E2F1 by transcription regulation [Hsieh 2002, PMID 11739724]
- Interacts with: EIF3I (Y2H) [PMID 17145710]; EIF3F (Y2H) [PMID 17145710]; VPS18 (Y2H) [PMID 17145710, 17353931]; CDK1 (IP) [PMID 16189514]; CDC25A (IP) [PMID 16189514]; CDK2 (IP) [PMID 16189514]; CDKN1A (IP) [PMID 15232106, 16189514]; CDKN1B (IP) [PMID 16189514]; CAPZA1 (Y2H) [PMID 17145710]; GPS2 (IP) [PMID 16189514]; ACLY (Y2H) [PMID 17145710]; XPO5 (Y2H) [PMID 17145710]; RB1 (IP) [PMID 16189514]; RBM4 (IP) [PMID 16189514]; PSMD6 (Y2H) [PMID 17145710]; RACK1 (IP) [PMID 15159402, 16189514]; STOML2 (Y2H) [PMID 17145710]; VHL (Y2H) [PMID 17145710]; PAICS (Y2H) [PMID 17145710]; PPP2CB (Y2H) [PMID 17145710]; GANAB (Y2H) [PMID 17145710]; PTK2 (Y2H) [PMID 17145710]; CSNK1E (Y2H) [PMID 17145710]; CSNK1D (Y2H) [PMID 17145710]; ACAT2 (Y2H) [PMID 17145710]
- Interacts with: LRPPRC (Y2H) [PMID 17145710]; E2F1 (Y2H) [PMID 11739724]; TRIM28 (Y2H) [PMID 17145710]; APEX1 (Y2H) [PMID 17145710]; LRRC59 (Y2H) [PMID 17145710]; ATXN2L (Y2H) [PMID 17145710]; MCM3 (Y2H) [PMID 17145710]; MCM2 (Y2H) [PMID 17145710]; MCM4 (Y2H) [PMID 15232106, 17145710]; MCC (Y2H) [PMID 17145710, 17353931]; MCM6 (IP) [PMID 15232106, 16189514]; LARP4B (Y2H) [PMID 17145710]; PFAS (Y2H) [PMID 17145710]; BRCA1 (IP) [PMID 16713569]; CDT1 (Y2H) [PMID 17145710]; OAT (Y2H) [PMID 17145710]; TUFM (Y2H) [PMID 17145710]; ORC1 (Y2H) [PMID 17145710]; ORC2 (Y2H) [PMID 17145710]; CCAR2 (Y2H) [PMID 17145710, 17353931]; MTHFD1 (Y2H) [PMID 17145710]; MYBL2 (IP) [PMID 16189514]; XRCC6 (IP) [PMID 16189514]; TGFB1I1 (Y2H) [PMID 17145710, 17353931]